N-(2-(methylamino)ethyl)-5-isoquinolinesulfonamide
Homo sapiens, Comparative Toxicogenomics Database, MeSH C053177

N-(2-(methylamino)ethyl)-5-isoquinolinesulfonamide results in decreased phosphorylation of protein:
- POLR2A (PMID 8126066)

Interactions in context:
- sodium arsenite inhibits the reaction [N-(2-(methylamino)ethyl)-5-isoquinolinesulfonamide results in decreased phosphorylation of POLR2A protein] (PMID 8126066)

Effects on cell and tissue processes:
- N-(2-(methylamino)ethyl)-5-isoquinolinesulfonamide inhibits the reaction [Calcitriol results in decreased cell population proliferation], in Osteoblasts, Cell Line, Tumor (PMID 10449625)
